microRNA: hsa-miR-548q
Species: Mus musculus
Database: miRTarBase
Content: experimentally tested microRNA to target interactions; genes are those of the organism named

Weak evidence from HITS-CLIP聽, PMID 24038734 (1):
- Txlna (taxilin alpha)
